Alpha-defensins

Organism: Homo sapiens
Source: Reactome R-HSA-1462054

Parent pathway: Defensins

Humans have 7 alpha defensin genes plus 5 pseudogenes (see HGNC at http://www.genenames.org/genefamilies/DEFA). Alpha-defensins have six cysteines linked 1-6, 2-4, 3-5. The canonical sequence of alpha-defensins in humans is x1-2CXCRx2-3Cx3Ex3GxCx3Gx5CCx1-4, where x represents any amino acid residue.
Human alpha-defensins 1-4 are often called human neutrophil peptides (HNP1-4) as they were initially identified in neutrophil primary (azurophilic) granules. Alpha-defensins 5 and 6 (HD5, HD6) are products of Paneth cells. HNP-1 and -3 peptides are 30 residues long, differing only in the first amino acid. They are encoded by the genes DEFA1 and DEFA3 respectively. These exhibit copy number polymorphism, with some individuals having 4-14 copies per diploid genome, while 10-37% of individuals have no copies of DEFA3 (Aldred et al. 2005, Linzmier & Ganz 2005, Ballana et al. 2007). HNP-4, encoded by DEFA4, is 33 amino acids long of which 22 differ from the other HNPs (Wilde et al. 1989). It is a minor component of neutrophil granules compared to HNP1-3. In contrast to DEFA1 and DEFA3, the genes for HNP-4, HD-5 and HD-6 are only found as two copies per diploid genome (Linzmeier & Ganz 2005). HNP-2 is 29 amino acids in length and is the proteolytic product of cleavage of the N-terminal amino acid from either HNP-1 and/or HNP-3 (Selsted et al. 1985).
References, PMID: 17214878, 4056036, 15944200, 16039093, 12949495, 2500436

Steps in order:

Step 1. Pro-HNP1-4 are cleaved to biologically active defensin
Synthesis of alpha defensins takes place in neutrophil precursor cells, the promyelocytes, in the bone marrow. Pro HNP1-4 are cleaved in the Golgi body, with HNP-2 being derived from cleavage of the N-terminal amino acid from HNP-1 or HNP-3. The defensin propiece is not only important for correct sub-cellular trafficking and sorting but also inhibits HNP activity (Valore et al. 1996, Wu et al. 2007). The resulting mature peptides are sorted to primary neutrophil (azurophil) granules for storage (Valore & Ganz 1992, Harwig et al. 1992, Cowland & Borregaard).
Equation: Pro-defensins alpha 1-4 → Defensins alpha 1-4 + Pro-defensin fragments
Compartment: Golgi lumen
Where:
  Pro-defensins alpha 1-4 = any of DEFA1(20-94), DEFA3(20-94), DEFA4(20-96)
  Defensins alpha 1-4 = any of DEFA1(66-94), DEFA3(65-94), DEFA4(64-96)
  Pro-defensin fragments = any of DEFA1(20-65), DEFA3(20-64), DEFA4(20-63)
References, PMID: 1339298, 1547345, 10614782, 17355880
Follows, from another pathway: Pre-pro-defensins are cleaved to remove the signal peptide (in Defensins)
Followed by: step 2

Step 2. HNP1-4 are stored in primary neutrophil granules
Alpha defensins HNP1-4, the neutrophil defensins, are stored in biologically active form in neutrophil primary (azurophil) granules, where they make up 5-10% of total cellular protein in these cells (Lehrere et al. 1993). The relative amounts of peptide for HNP-1 to -3 are 2:2:1 with HNP-4 being only a minor component.
Equation: Defensins alpha 1-4 [Golgi lumen] → Defensins alpha 1-4 [azurophil granule lumen]
References, PMID: 2997278, 8476558, 2500436
Followed by: step 3

Step 3. HNP1-4 are released into phagocytic vacuoles
Human neutrophils contain thousands of cytoplasmic granules. These membrane-bound organelles act as storage compartments destined for secretion or in the case of azurophil granules, destined for fusion with phagosomes. A small amount of defensin, but perhaps not enough for antimicrobial activity, may be released extracellularly by neutrophils (Ganz 1987).
Equation: Defensins alpha 1-4 [azurophil granule lumen] → Defensins alpha 1-4 [extracellular region]
References, PMID: 3643886, 10618521, 8329717, 1302183
Followed by: step 4, step 10, step 6, step 5

Step 4. HNP1-3 bind CD4
Alpha-defensins, theta-defensins and their synthetic analogues the retrocyclins have been shown in numerous studies to have anti-HIV-1 activity (Chang & Klotman 2004). This appears to be mediated via multiple mechanisms including direct viral inactivation and down regulation of host-cell target co-receptors important for viral entry (Furci et al. 2007, Seidel et al. 2010). Further, HNPs 1 3, act as lectins and bind with relatively high affinity to gp120 (KD range, 15.8-52.8 nM) on the HIV-1 envelope and CD4 (KD range, 8.0-34.9 nM) on host target cells, both important molecules for viral entry (Wang et al. 2004). Artificial theta defensins, the retrocyclins, predicted from the human pseudogenes bind with even higher affinity whereas HNP-4 binding is much weaker (Wu et al. 2005). Alpha defensins have been demonstrated to inhibit the binding of gp120 to CD4 thus blocking HIV-1 fusion with its target cells (Furci et al. 2007).
Equation: CD4 [plasma membrane] + Defensins alpha 1-3 [extracellular region] → Defensins alpha 1-3:CD4 [plasma membrane]
Where:
  Defensins alpha 1-3 = any of DEFA1(66-94), DEFA3(66-94), DEFA3(65-94)
  Defensins alpha 1-3:CD4 = complex of CD4, Defensins alpha 1-3
References, PMID: 15210812, 15595433, 17132727, 20305815, 19024344

Step 5. ADP-Ribosylation of HNP-1
HNP-1 is recognized as a substrate by arginine-specific ADP-ribosyltransferase-1 which ribosylates Arg-14 of the peptide. The modified defensin has reduced antimicrobial and cytotoxic activities but its chemotactic properties remain unchanged whilst its ability to induced the chemokine IL-8 is enhanced.
Equation: DEFA1(65-94) → omega-N-(ADP-ribosyl)-L-arginine-DEFA1(65-94)
Compartment: extracellular region
Catalysed by: ART1 [plasma membrane], NAD+-protein-arginine ADP-ribosyltransferase activity (EC 2.4.2.31)
Where:
  omega-N-(ADP-ribosyl)-L-arginine-DEFA1(65-94): with omega-N-(ADP-ribosyl)-L-arginine at 78
References, PMID: 12060767, 21904558

Step 6. HNP1-3 bind gp120
Alpha-defensins, theta-defensins and their synthetic analogues the retrocyclins have been shown in numerous studies to have anti-HIV-1 activity (Chang & Klotman 2004). This appears to be mediated via multiple mechanisms including direct viral inactivation and down regulation of host-cell target co-receptors important for viral entry (Furci et al. 2007, Seidel et al. 2010). HNP1-3 act as lectins, binding with relatively high affinity to gp120 (KD range, 15.8-52.8 nM) on the HIV-1 envelope and CD4 (KD range, 8.0-34.9 nM) on host target cells, both important molecules for viral entry (Wang et al. 2004). Retrocyclins, artificial theta defensins predicted from human defensin pseudogenes, bind with even higher affinity whereas HNP-4 binding is much weaker (Wu et al. 2005). Alpha defensins have been demonstrated to inhibit the binding of gp120 to CD4 thus blocking HIV-1 fusion with its target cells (Furci et al. 2007).
Equation: gp120 homotrimer [viral envelope] + Defensins alpha 1-3 [extracellular region] → HNP1-3:gp120 [viral envelope]
Where:
  gp120 homotrimer = complex of 3 Surface protein gp120 (env)
  HNP1-3:gp120 = complex of gp120 homotrimer, Defensins alpha 1-3
References, PMID: 15210812, 15595433, 15620707, 17132727, 20305815

Step 7. pro-defensin alpha 5 is stored in Paneth cell granules
Pro-defensin alpha 5 is stored in the granules of Paneth cells in the small intestine (Porter et al. 1997). This pro-peptide has some antimicrobial activity but is not as effective as the mature peptide (Ghosh et al. 2002).
Equation: DEFA5(20-94) [Golgi lumen] → DEFA5(20-94) [secretory granule lumen]
References, PMID: 12021776, 9169779
Follows, from another pathway: Pre-pro-defensins are cleaved to remove the signal peptide (in Defensins)
Followed by: step 8

Step 8. pro-defensin alpha 5 is secreted
Pro defensin alpha 5 is secreted from the storage granules of Paneth cells in the small intestine (Porter et al. 1997).
Equation: DEFA5(20-94) [secretory granule lumen] → DEFA5(20-94) [extracellular region]
References, PMID: 9169779
Followed by: step 9

Step 9. pro-HD5 is cleaved by trypsin
Pro HD5 is stored and secreted from granules of Paneth cells in the small intestine (Porter et al. 1997, Cunliffe et al. 2001). The serine protease tryspin colocalizes to these granules as the inactive zymogen trypsinogen. Removal of the defensin propiece occurs extracellularly after release in to the crypt lumen, and is mediated by trypsin 2 (anionic trypsin) and/or trypsin-3 (mesotrypsin) which are converted to their active forms by enteroprotease like enzymes or by autoactivation (Ghosh et al. 2002, Ouelette 2011).
Equation: DEFA5(20-94) → DEFA5(?-94)
Compartment: extracellular region
Catalysed by: Trypsin 2, 3, serine-type peptidase activity
Where:
  Trypsin 2, 3 = any of PRSS2(24-247), PRSS3
References, PMID: 11156637, 12021776, 21560070, 9169779
Followed by: step 10

Step 10. Alpha-defensins form biologically active dimers
The crystal structure of human alpha-defensin HNP-3 revealed that it forms a dimer containing a six-stranded beta-sheet region (Hill et al. 1991). NMR studies indicate that HNP-1 can also form dimers or higher-order aggregates in solution and artificial lipid bilayers (Zhang et al. 1992, 2010a, 2010b). Models of alpha and beta defensins suggest that dimerization and/or higher order structures are characteristic, though not univeral or required for the biological effects of some beta-defensins (Suresh & Verma 2006, Pazgier et al. 2006).
Equation: 2 Alpha-defensins → Alpha-defensin dimers
Compartment: extracellular region
Where:
  Alpha-defensins = any of DEFA1(65-94), DEFA1(66-94), DEFA3(65-94), DEFA4(64-96), DEFA5(?-94), DEFA6(?-100)
  Alpha-defensin dimers = any of Defensin alpha 1 dimer, Defensin alpha 2 dimer, Defensin alpha 3 dimer, Defensin alpha 4 dimer, Defensin-5 dimer, Defensin-6 dimer
  Defensin alpha 1 dimer = complex of 2 DEFA1(65-94)
  Defensin alpha 2 dimer = complex of 2 DEFA1(66-94)
  Defensin alpha 3 dimer = complex of 2 DEFA3(65-94)
  Defensin alpha 4 dimer = complex of 2 DEFA4(64-96)
  Defensin-5 dimer = complex of 2 DEFA5(?-94)
  Defensin-6 dimer = complex of 2 DEFA6(?-100)
References, PMID: 1445872, 17088326, 17254301, 20097206, 2006422, 20961099
Followed by: step 11

Step 11. Alpha-defensin dimers adsorb onto microbial membrane anionic phospholipids
The alpha-defensin dimers adsorb onto microbial membrane anionic phospholipids, represented here as a complex of alpha-defensin dimers and a representative set of phospholipid molecules 'membrane anionic phospholipids'. The polar topology of defensins, with their spatially separated charged and hydrophobic regions, allows them to insert into microbial cell membranes, which contains more negatively charged phospholipids than mammalian cell membranes (Lohner et al. 1997). Defensins permeabilize membrane vesicles (Lehrer et al. 1989) with a greater effect on vesicles rich in negatively charged phospholipids (Fuji et al. 1993, Wimley et al. 1994).
Equation: anionic phospholipid [plasma membrane] + Alpha-defensin dimers [extracellular region] → Alpha-defensin dimers:anionic phospholipids [plasma membrane]
Where:
  Alpha-defensin dimers:anionic phospholipids = complex of anionic phospholipid, Alpha-defensin dimers
References, PMID: 8401215, 18973303, 7833799, 9063901, 2668334
Followed by: step 12

Step 12. Alpha-defensin dimers multimerize to form a pore complex
Once adsorbed/inserted into the membrane, alpha defensins are believed to aggregate into pore forming structures. Based on vesicle leakage and dextran permeability experiments, Wimley et al. (1994) proposed a multimeric pore model consisting of 6-8 defensin dimers which come together to form a large pore with inner diameter of 2-2.5nm. More recently using solid-state NMR and artificial lipid bilayers, Zhang et al. (2010) provide evidence of a dimer pore model in which the polar top of the dimer lines an aqueous pore while the hydrophobic bottom faces the lipid chains. Regardless of the exact conformation, the resulting pores then allow the efflux of essential microbial cell components.
Equation: 6 Alpha-defensin dimers:anionic phospholipids → Alpha-defensin pore complex
Compartment: plasma membrane
Where:
  Alpha-defensin pore complex = complex of 6 Alpha-defensin dimers:anionic phospholipids
References, PMID: 7833799, 20961099

Genes (9): ART1, CD4, DEFA1, DEFA3, DEFA4, DEFA5, DEFA6, PRSS2, PRSS3
HIV-1 M:B_HXB2R genes: env